MNXR130094: [protein-PII] uridylyltransferase

Reaction: diphosphate + Adenylyl-[protein-PII] = ATP + [Protein-PII]
Not balanced or not checked.
Compounds:
- diphosphate (MNXM11; chebi:33019), HO7P2, charge -3, SMILES [H]OP(=O)([O-])OP(=O)([O-])[O-]
- Adenylyl-[protein-PII] (MNXM166893; sabiorkM:25893)
- ATP (MNXM3; chebi:30616), C10H12N5O13P3, charge -4, SMILES NC1=NC=NC2=C1N=CN2[C@@H]1O[C@H](COP(=O)([O-])OP(=O)([O-])OP(=O)([O-])[O-])[C@@H](O)[C@H]1O
- [Protein-PII] (MNXM96161; keggC:C05250), C10H10N2O3*2, charge 0, SMILES [*]NC(=O)[C@H](CC1=CC=C(O)C=C1)NC([*])=O
EC numbers: 2.7.7.59 ([protein-PII] uridylyltransferase)

The same reaction in each source database:
- SABIO-RK 10842: ATP + [Protein-PII] = Diphosphate + Adenylyl-[protein-PII]
